BOI1 (SGD:S000000181)
Organism: Saccharomyces cerevisiae S288C
Type: Gene Ontology causal activity model

Annotated activities:
- BOI1 acts in budding cell apical bud growth [genetic interaction: PMID 17417630]
- BOI1 acts in septum digestion after cytokinesis [genetic interaction: PMID 16615892]
- BOI1 acts in actin filament organization [genetic interaction: PMID 31964708]
- BOI1 has phospholipid binding [direct assay: PMID 12097146]
Other statements:
- BOI1 (located in cellular bud neck) [direct assay: PMID 12097146]
- BOI1 (located in cellular bud) [direct assay: PMID 12097146]
- BOI1 (located in cytoplasm) [high throughput direct assay: PMID 22842922]
- BOI1 (located in mating projection tip) [high throughput direct assay: PMID 19053807]
- BOI1 (located in plasma membrane) [high throughput direct assay: PMID 22842922]
- BOI1 (located in site of polarized growth) [direct assay: PMID 12097146]